Eicosanoid biosynthesis and PGE2 signaling via EP receptors
PGE2 Augments Inflammasome Activation and M1 Polarization in Macrophages Infected With Salmonella Typhimurium and Yersinia enterocolitica. Austin E. F. Sheppe, et al. Front Microbiol. 2018;9:2447. PMC6220063, F1

Eicosanoid biosynthesis and PGE2 signaling via EP receptors. (A) Biosynthesis of eicosanoids relies on the release of free arachidonic acid (AA) from membrane phospholipids via phospholipase A2 (PLA-2) or conversion of diacylglycerol to AA through phospholipase C (PLC). An alternative source of AA includes 2-arachidonoylglycerol (2-AG). AA is converted to prostaglandin H2 (PGH2) via the action of COX enzymes, COX-1 and COX-2. PGH2 can be converted to other derivatives, including PGE2 by PGE synthases. (B) PGE2 stimulates at least four different G-protein coupled receptors (EP1, EP2, EP3, and EP4). Stimulation of EP2 and EP4 receptors lead to an increase in intracellular cAMP levels by conversion of ATP to cAMP by adenylate cyclase (AC), while EP3 decreases intracellular cAMP levels by binding to the inhibitory G-protein subunit to AC upon PGE2 stimulation. The EP4 receptor stimulates PI3K pathway independent of cAMP, such as by modulating gene expression via NF-κB. EP1 activity is linked to the mobilization of intracellular Ca2+ by activating the phospholipase C pathway.

Candidate Homo sapiens genes, from OCR of the figure and alias matching: MT-CO1, PGD, CA1
